kaempferol
Carassius auratus, Comparative Toxicogenomics Database, MeSH C006552

Kaempferol results in increased activity of protein:
- ESR1 (PMID 18980245)
